Ortholog: (R)-benzylsuccinyl-CoA dehydrogenase
KEGG ortholog K07545
Symbol: bbsG
EC: 1.3.8.3

Reactions catalysed:
* Benzylsuccinyl-CoA + 2 Electron-transferring flavoprotein <=> E-Phenylitaconyl-CoA + 2 Reduced electron-transferring flavoprotein (R05584)

Pathways:
* Toluene degradation (map00623)
* Metabolic pathways (map01100)
* Microbial metabolism in diverse environments (map01120)
* Degradation of aromatic compounds (map01220)

Modules:
* Toluene degradation, anaerobic, toluene => benzoyl-CoA (M00418)

Functional classification:
* Enzymes > 1. Oxidoreductases > 1.3  Acting on the CH-CH group of donors > 1.3.8  With a flavin as acceptor > 1.3.8.3  (R)-benzylsuccinyl-CoA dehydrogenase

References:
* Leuthner B and Heider J. Anaerobic toluene catabolism of Thauera aromatica: the bbs operon codes for enzymes of beta oxidation of the intermediate benzylsuccinate. J Bacteriol 182:272-7 (2000) doi:10.1128/JB.182.2.272-277.2000
* Leutwein C and Heider J. (R)-Benzylsuccinyl-CoA dehydrogenase of Thauera aromatica, an enzyme of the anaerobic toluene catabolic pathway. Arch Microbiol 178:517-24 (2002) doi:10.1007/s00203-002-0484-5
